Operon: thrU-tyrU-glyT-thrT-tufB
Species: Escherichia coli K-12 MG1655
Database: RegulonDB 14.5
Location: 4175388-4177128, forward strand
Promoter sequences: the transcription start is the capital letter

Genes in order:
1. thrU (b3976): tRNA-Thr(UGU)
2. tyrU (b3977): tRNA-Tyr(GUA)
3. glyT (b3978): tRNA-Gly(UCC)
4. thrT (b3979): tRNA-Thr(GGU)
5. tufB (b3980): translation elongation factor Tu 2

Transcription units:
- thrU, tyrU, glyT, thrT, tufB, from promoter thrUp (sigma70), start -7 from thrU, sequence aaaacaaattatgcaattttttagttgcatgaactcgcatgtctccatagaatgcgcgctActtgatgccgacttagctca; activated by Fis; repressed by ppGpp; ends at a mapped terminator. Weak evidence, PMID 3317280, 6168388, 31964733.
